RHEA:72127: agmatine(in) + H(+)(out) = agmatine(out) + H(+)(in)

Left side:
- agmatine [agmatinium(2+)] (inside): CHEBI:58145; formula C5H16N4, charge 2; SMILES NC(=[NH2+])NCCCC[NH3+]
- H(+) [hydron] (outside): CHEBI:15378; formula H, charge 1; SMILES [H+]
Right side:
- agmatine [agmatinium(2+)] (outside): CHEBI:58145; formula C5H16N4, charge 2; SMILES NC(=[NH2+])NCCCC[NH3+]
- H(+) [hydron] (inside): CHEBI:15378; formula H, charge 1; SMILES [H+]
Reaction SMILES (left to right): NC(=[NH2+])NCCCC[NH3+].[H+]>>NC(=[NH2+])NCCCC[NH3+].[H+]
Status: approved, transport across a membrane, chemically balanced.

Enzymes curated in Swiss-Prot (6 proteins, 6 organisms):
- Homo sapiens (Human): SLC47A1, Multidrug and toxin extrusion protein 1 (Q96FL8; physiological direction left-to-right and right-to-left; experimental; PMID:21128598)
- Mus musculus (Mouse): Slc47a1, Multidrug and toxin extrusion protein 1 (Q8K0H1; physiological direction left-to-right and right-to-left; by similarity)
- Oryctolagus cuniculus (Rabbit): SLC47A1, Multidrug and toxin extrusion protein 1 (A7KAU2; physiological direction left-to-right and right-to-left; by similarity)
- Pongo abelii (Sumatran orangutan) (Pongo pygmaeus abelii): SLC47A1, Multidrug and toxin extrusion protein 1 (Q5RFD2; physiological direction left-to-right and right-to-left; by similarity)
- Rattus norvegicus (Rat): Slc47a1, Multidrug and toxin extrusion protein 1 (Q5I0E9; physiological direction left-to-right and right-to-left; by similarity)
- Xenopus tropicalis (Western clawed frog) (Silurana tropicalis): slc47a1, Multidrug and toxin extrusion protein 1 (A4IIS8; physiological direction left-to-right and right-to-left; by similarity)

Literature: PMID:21128598
